EC 1.1.1.B20: meso-2,3-butandiol dehydrogenase (BRENDA) (part 3 of 3)

Cui, Z.; Mao, Y.; Zhao, Y.; Chen, C.; Tang, Y.; Chen, T.; Ma, H.; Wang, Z. Concomitant cell-free biosynthesis of optically pure D-(-)-acetoin and xylitol via a novel NAD+ regeneration in two-enzyme cascade (2018), J. Chem. Technol. Biotechnol., 93, 3444-3451 .
Organisms: Bacillus subtilis, Corynebacterium glutamicum, Corynebacterium glutamicum ATCC 13032, Corynebacterium glutamicum BCRC 11384, Corynebacterium glutamicum DSM 20300, Corynebacterium glutamicum JCM 1318, Corynebacterium glutamicum LMG 3730, Corynebacterium glutamicum NCIMB 10025, Parageobacillus thermoglucosidasius, Parageobacillus thermoglucosidasius DSM 2542, Pyrococcus furiosus, Pyrococcus furiosus ATCC 43587, Pyrococcus furiosus JCM 8422, Pyrococcus furiosus Vc1
Protein: bdh (X5F726) [Bacillus subtilis]; Cgl2674 (Q8NMA4) [Corynebacterium glutamicum, Corynebacterium glutamicum ATCC 13032, Corynebacterium glutamicum BCRC 11384, Corynebacterium glutamicum DSM 20300, Corynebacterium glutamicum JCM 1318, Corynebacterium glutamicum LMG 3730, Corynebacterium glutamicum NCIMB 10025]; PF1960 (Q8TZM9) [Pyrococcus furiosus, Pyrococcus furiosus ATCC 43587, Pyrococcus furiosus JCM 8422, Pyrococcus furiosus Vc1]
Natural substrates and products: (2R,3S)-butane-2,3-diol + NAD+ <=> (3R)-acetoin + NADH + H+ [Bacillus subtilis, Corynebacterium glutamicum, Corynebacterium glutamicum LMG 3730, Corynebacterium glutamicum BCRC 11384, Corynebacterium glutamicum ATCC 13032, Corynebacterium glutamicum JCM 1318, Corynebacterium glutamicum NCIMB 10025, Corynebacterium glutamicum DSM 20300]; (2R,3S)-butane-2,3-diol + NAD+ <=> (3S)-acetoin + NADH + H+ [Parageobacillus thermoglucosidasius, Pyrococcus furiosus, Pyrococcus furiosus ATCC 43587, Pyrococcus furiosus Vc1, Pyrococcus furiosus JCM 8422, Parageobacillus thermoglucosidasius DSM 2542]
Substrates and products: (2R,3S)-butane-2,3-diol + NAD+ <=> (3S)-acetoin + NADH + H+ [Corynebacterium glutamicum, Corynebacterium glutamicum LMG 3730, Corynebacterium glutamicum BCRC 11384, Corynebacterium glutamicum ATCC 13032, Corynebacterium glutamicum JCM 1318, Corynebacterium glutamicum NCIMB 10025, Corynebacterium glutamicum DSM 20300]
Cofactors: NAD+ [Parageobacillus thermoglucosidasius, Pyrococcus furiosus, Bacillus subtilis, Corynebacterium glutamicum]; NADH [Parageobacillus thermoglucosidasius, Pyrococcus furiosus, Bacillus subtilis, Corynebacterium glutamicum]
Inhibitors (-): no substrate inhibition by (2R,3S)-butane-2,3-diol [Bacillus subtilis, Corynebacterium glutamicum, Parageobacillus thermoglucosidasius, Pyrococcus furiosus]
KM: 0.05 mM for NAD+ (pH 9.0, 67°C, recombinant His-tagged enzyme) [Parageobacillus thermoglucosidasius]; 0.12 mM for NAD+ (pH 8.5, 47°C, recombinant His-tagged enzyme) [Bacillus subtilis]; 0.2 mM for NAD+ (pH 8.5, 52°C, recombinant His-tagged enzyme) [Corynebacterium glutamicum]; 0.2 mM for NAD+ (pH 9.0, 72°C, recombinant His-tagged enzyme) [Pyrococcus furiosus]; 2.6 mM for (2R,3S)-butane-2,3-diol (pH 8.5, 52°C, recombinant His-tagged enzyme) [Corynebacterium glutamicum]; 27.7 mM for (2R,3S)-butane-2,3-diol (pH 8.5, 47°C, recombinant His-tagged enzyme) [Bacillus subtilis]; 27.7 mM for (2R,3S)-butane-2,3-diol (pH 9.0, 67°C, recombinant His-tagged enzyme) [Parageobacillus thermoglucosidasius]; 53.9 mM for (2R,3S)-butane-2,3-diol (pH 9.0, 72°C, recombinant His-tagged enzyme) [Pyrococcus furiosus]
kcat: 0.59 s-1 for NAD+ (pH 8.5, 52°C, recombinant His-tagged enzyme) [Corynebacterium glutamicum]; 0.59 s-1 for (2R,3S)-butane-2,3-diol (pH 8.5, 52°C, recombinant His-tagged enzyme) [Corynebacterium glutamicum]; 2.14 s-1 for NAD+ (pH 8.5, 47°C, recombinant His-tagged enzyme) [Bacillus subtilis]; 2.14 s-1 for (2R,3S)-butane-2,3-diol (pH 8.5, 47°C, recombinant His-tagged enzyme) [Bacillus subtilis]; 2.14 s-1 for NAD+ (pH 9.0, 67°C, recombinant His-tagged enzyme) [Parageobacillus thermoglucosidasius]; 2.14 s-1 for (2R,3S)-butane-2,3-diol (pH 9.0, 67°C, recombinant His-tagged enzyme) [Parageobacillus thermoglucosidasius]; 11.42 s-1 for NAD+ (pH 9.0, 72°C, recombinant His-tagged enzyme) [Pyrococcus furiosus]; 11.42 s-1 for (2R,3S)-butane-2,3-diol (pH 9.0, 72°C, recombinant His-tagged enzyme) [Pyrococcus furiosus]
kcat/KM: 0.077 mM-1 s-1 for (2R,3S)-butane-2,3-diol (pH 8.5, 47°C, recombinant His-tagged enzyme) [Bacillus subtilis]; 0.077 mM-1 s-1 for (2R,3S)-butane-2,3-diol (pH 9.0, 67°C, recombinant His-tagged enzyme) [Parageobacillus thermoglucosidasius]; 0.219 mM-1 s-1 for (2R,3S)-butane-2,3-diol (pH 9.0, 72°C, recombinant His-tagged enzyme) [Pyrococcus furiosus]; 0.227 mM-1 s-1 for (2R,3S)-butane-2,3-diol (pH 8.5, 52°C, recombinant His-tagged enzyme) [Corynebacterium glutamicum]; 2.95 mM-1 s-1 for NAD+ (pH 8.5, 52°C, recombinant His-tagged enzyme) [Corynebacterium glutamicum]; 17.83 mM-1 s-1 for NAD+ (pH 8.5, 47°C, recombinant His-tagged enzyme) [Bacillus subtilis]; 42.8 mM-1 s-1 for NAD+ (pH 9.0, 67°C, recombinant His-tagged enzyme) [Parageobacillus thermoglucosidasius]; 57.1 mM-1 s-1 for NAD+ (pH 9.0, 72°C, recombinant His-tagged enzyme) [Pyrococcus furiosus]
Specific activity: 1.21 µmol/min/mg (purified recombinant His-tagged enzyme, pH 8.5, 52°C) [Corynebacterium glutamicum]; 2.25 µmol/min/mg (purified recombinant His-tagged enzyme, pH 8.5, 47°C) [Bacillus subtilis]; 2.25 µmol/min/mg (purified recombinant His-tagged enzyme, pH 9.0, 67°C) [Parageobacillus thermoglucosidasius]; 12.74 µmol/min/mg (purified recombinant His-tagged enzyme, pH 9.0, 72°C) [Pyrococcus furiosus]
Function: physiological function (D-(-)-acetoin with an optical purity of 25.9% is produced by PT-BDH) [Parageobacillus thermoglucosidasius]; physiological function (D-(-)-acetoin with an optical purity of 57% is produced by BS-BDH) [Pyrococcus furiosus]; physiological function (L-(+)-acetoin with an optical purity of 92% is produced by BS-BDH) [Bacillus subtilis]
Variants: a two-enzyme system composed of meso-2,3-butanediol dehydrogenase (BDH) and xylose reductase (CT-XR) from Candida tenuis is constructed to co-produce acetoin and xylitol with NAD+ regeneration. Four BDHs from four candidate organisms (Bacillus subtilis, Corynebacterium glutamicum, Parageobacillus thermoglucosidans, and Pyrococcus furiosus), as well as xylose reductase from Candida tenuis are purified and analyzed The best BDH is then selected according to titers and chiral purities of acetoin. After optimization of reaction conditions, and the ratios of meso-2,3-butanediol to xylose and BDH to xylose reductase, 28.5 g/l D-(-)-acetoin with an optical purity of 95.2% is produced in 6 h. The yield and productivity of acetoin is 0.97 g/g and 4.75 g/l/h. The titer of co-product xylitol is 40.29 g/l, and the yield and productivity of xylitol reaches 0.98 g/g and 6.72 g/l/h. Method development, evaluation, and optimization for production of optically pure D-(-)-acetoin, overview. Enzyme CT-XR acts most effectively with BDH from Corynebacterium glutamicum (CG-BDH) [Parageobacillus thermoglucosidasius, Pyrococcus furiosus, Bacillus subtilis, Corynebacterium glutamicum]
Subunits: x * 32000, about, recombinant His-tagged enzyme, SDS-PAGE, x * 27100, about, sequence calculation [Corynebacterium glutamicum]; x * 36000, about, recombinant His-tagged enzyme, SDS-PAGE, x * 37300, about, sequence calculation [Pyrococcus furiosus]; x * 43000, about, recombinant His-tagged enzyme, SDS-PAGE, x * 37300, about, sequence calculation [Bacillus subtilis]; x * 43000, about, recombinant His-tagged enzyme, SDS-PAGE, x * 37900, about, sequence calculation [Parageobacillus thermoglucosidasius]
pH optimum: 8.5 [Bacillus subtilis, Corynebacterium glutamicum]; 9 [Parageobacillus thermoglucosidasius, Pyrococcus furiosus]
Temperature optimum: 47 °C [Bacillus subtilis]; 52 °C [Corynebacterium glutamicum]; 67 °C [Parageobacillus thermoglucosidasius]; 72 °C [Pyrococcus furiosus]
Thermal stability: 37 °C (purified recombinant His-tagged BS-BDH is unstable losing 59% of its initial activity when stored at 37°C for 6 h) [Bacillus subtilis]; 37 °C (purified recombinant His-tagged CG-BDH, stable up to, 6 h) [Corynebacterium glutamicum]; 52 °C (purified recombinant His-tagged PF-BDH, high resistance to thermal inactivation, 50% activity remaining after 6 h) [Pyrococcus furiosus]; 52 °C (purified recombinant His-tagged PT-BDH, highly stable, activity is unchanged after 6 h incubation at 52°C) [Parageobacillus thermoglucosidasius]
Storage: 37°C, purified recombinant His-tagged BS-BDH is unstable losing 59% of its initial activity when stored at 37°C for 6 h [Bacillus subtilis]; the purified recombinant His-tagged CG-BDH is very stable when stored below 37°C for 6 h [Corynebacterium glutamicum]
Cloning: recombinant expression of His-tagged enzyme in Escherichia coli strain BL21(DE3) [Parageobacillus thermoglucosidasius, Pyrococcus furiosus, Bacillus subtilis, Corynebacterium glutamicum]
Purification: recombinant His-tagged enzyme from Escherichia coli strain BL21(DE3) by nickel affinity chromatography and ultrafiltration [Parageobacillus thermoglucosidasius, Pyrococcus furiosus, Bacillus subtilis, Corynebacterium glutamicum]
Application: synthesis (Bacillus subtilis enzyme BS-BDH is a potential candidate for L-(+)-acetoin production) [Bacillus subtilis]
Names used: BDH [Parageobacillus thermoglucosidasius, Pyrococcus furiosus, Bacillus subtilis, Corynebacterium glutamicum]; BdhA [Pyrococcus furiosus]; BS-BDH [Bacillus subtilis]; CG-BDH [Corynebacterium glutamicum]; Cgl2674 [Corynebacterium glutamicum]; meso-2,3-butanediol dehydrogenase [Parageobacillus thermoglucosidasius, Pyrococcus furiosus, Bacillus subtilis, Corynebacterium glutamicum]; PF-BDH [Pyrococcus furiosus]; PF1960 [Pyrococcus furiosus]; PT-BDH [Parageobacillus thermoglucosidasius]

Zhang, J.; Zhao, X.; Zhang, J.; Zhao, C.; Liu, J.; Tian, Y.; Yang, L. Effect of deletion of 2,3-butanediol dehydrogenase gene (bdhA) on acetoin production of Bacillus subtilis (2017), Prep. Biochem. Biotechnol., 47, 761-767 .
Organisms: Bacillus subtilis, Bacillus subtilis BS168D
Protein: bdhA (O34788) [Bacillus subtilis, Bacillus subtilis BS168D]
Natural substrates and products: (2R,3S)-butane-2,3-diol + NAD+ <=> (3R)-acetoin + NADH + H+ [Bacillus subtilis, Bacillus subtilis BS168D]
Cofactors: NAD+ [Bacillus subtilis]; NADH [Bacillus subtilis]
Activators (+): oxygen (oxygen supply in the culture of Bacillus subtilis has an important impact on the product yield, productivity and 2,3-butanediol formation in acetoin fermentation. In general, high oxygen supply favours acetoin formation and decrease 2,3-butanediol final yield) [Bacillus subtilis]
Function: malfunction (deletion of bdhA gene successfully blocks the reversible transformation between acetoin and 2,3-butanediol and eliminates the effect of dissolved oxygen on the transformation) [Bacillus subtilis]; physiological function (acetoin and 2,3-butanediol can be transformed into each other by 2,3-butanediol dehydrogenase (BDH) using NADH/NAD+ as coenzyme. The main 2,3-butanediol production of strain BS168D is meso-2,3-butanediol and the bdhA gene is only responsible for (2R,3R)-2,3-butanediol synthesis. Oxygen supply in the culture of Bacillus subtilis has an important impact on the product yield, productivity and 2,3-butanediol formation in acetoin fermentation. In general, high oxygen supply favours acetoin formation and decrease 2,3-butanediol final yield) [Bacillus subtilis]
Source tissue: cultivation of wild-type and mutant strains at pH 7.0, 37°C [Bacillus subtilis]
Variants: construction of an engineered Bacillus subtilis strain 168 in which the bdhA gene is knocked out by the cre/lox system using the lox71-zeo-lox66 resistance marker cassette. The effects of bdhA gene deletion on production of acetoin and 2,3-butanediol are evaluated. By increasing the glucose concentration, the acetoin yield is improved from 6.61 g/l to 24.6 g/l. Deletion of the gene bdhA efficiently blocks the transformation of acetoin and 2,3-butanediol during the fermentation of strain BS168D, overview [Bacillus subtilis]
Cloning: gene bdhA, the the BDH gene sequence is cloned from genomic DNA from strain 168, the BDH encoded by the gene bdhA is responsible for catalysing the reaction from (3R)-acetoin to (2R,3R)-2,3-butanediol [Bacillus subtilis]
Names used: 2,3-butanediol dehydrogenase [Bacillus subtilis]; BDH [Bacillus subtilis]; BdhA [Bacillus subtilis]